Organism: Caldicellulosiruptor saccharolyticus (strain ATCC 43494 / DSM 8903 / Tp8T 6331)

Sub-pathway: L-histidine from 5-phospho-alpha-D-ribose 1-diphosphate
Step 1 of 9: ATP phosphoribosyltransferase, gene hisG (Csac_2026), UniProt A4XL26, EC 2.4.2.17
  1-(5-phospho-beta-D-ribosyl)-ATP + diphosphate = 5-phospho-alpha-D-ribose 1-diphosphate + ATP [RHEA:18473]
  Location: Cytoplasm
  Function: Catalyzes the condensation of ATP and 5-phosphoribose 1-diphosphate to form N'-(5'-phosphoribosyl)-ATP (PR-ATP). Has a crucial role in the pathway because the rate of histidine biosynthesis seems to be controlled primarily by regulation of HisG enzymatic activity.
  Evidence for the pathway: by sequence model
Step 4 of 9: 1-(5-phosphoribosyl)-5-[(5-phosphoribosylamino)methylideneamino] imidazole-4-carboxamide isomerase, gene hisA (Csac_2021), UniProt A4XL21, EC 5.3.1.16
  1-(5-phospho-beta-D-ribosyl)-5-[(5-phospho-beta-D-ribosylamino)methylideneamino]imidazole-4-carboxamide = 5-[(5-phospho-1-deoxy-D-ribulos-1-ylimino)methylamino]-1-(5-phospho-beta-D-ribosyl)imidazole-4-carboxamide [RHEA:15469]
  Location: Cytoplasm
  Evidence for the pathway: by sequence model
Step 6 of 9: Imidazoleglycerol-phosphate dehydratase, gene hisB (Csac_2023), UniProt A4XL23, EC 4.2.1.19
  D-erythro-1-(imidazol-4-yl)glycerol 3-phosphate = 3-(imidazol-4-yl)-2-oxopropyl phosphate + H2O [RHEA:11040]
  Location: Cytoplasm
  Evidence for the pathway: by sequence model
Step 7 of 9: Histidinol-phosphate aminotransferase, gene hisC (Csac_2697), UniProt A4XMY1, EC 2.6.1.9
  L-histidinol phosphate + 2-oxoglutarate = 3-(imidazol-4-yl)-2-oxopropyl phosphate + L-glutamate [RHEA:23744]
  Cofactors: pyridoxal 5'-phosphate
  Evidence for the pathway: by sequence model

Pathway: L-histidine biosynthesis (amino-acid biosynthesis) in Caldicellulosiruptor saccharolyticus (strain ATCC 43494 / DSM 8903 / Tp8T 6331).
